XPO1 (Homo sapiens): relations recorded in Comparative Toxicogenomics Database
Pathway Commons computed the links between genes from records about chemicals. Many just mean that two genes share a chemical or a treatment in the cited papers.

XPO1 has its state changed by ABCC1 [PMID 12018890, 23052202, 33070465]; AQP9 [PMID 15336539, 16968895, 19100828, 23563754, 25953102, 33070465]; CSF3 [PMID 22940758, 33070465]; OGA; SLC2A1 [PMID 17064664, 33070465].
XPO1 is affected by (-)-epigallocatechin 3-gallate [PMID 22079256]; 17beta-estradiol [PMID 16514628]; 2-methylcholine [PMID 21179406]; 4,4'-sulfonyldiphenol [PMID 34186270]; 4-(N-nitrosomethylamino)-1-(3-pyridyl)butan-1-one [PMID 20421341]; AICA ribonucleotide [PMID 33070465]; Arsenic Trioxide [PMID 33070465]; Cuprizon [PMID 34122009]; N-methyl-4-phenylpyridinium [PMID 24810058]; Piplartine [PMID 26026911]; acrolein [PMID 32699268]; acrylamide [PMID 32763439]; afimoxifene [PMID 16514628]; aflatoxin M1 [PMID 30928695]; all-trans-retinoic acid [PMID 18614847]; alpha-pinene [PMID 32699268]; aristolochic acid A [PMID 33212167]; benzo[a]pyrene [PMID 30157460]; benzo[a]pyrene diol epoxide I [PMID 19150397, 20018196, 20382639]; bisphenol A [PMID 31601247, 37567409]; caffeine [PMID 35688186]; calcitriol [PMID 16847355, 18614847]; cannabidiol [PMID 31801206, 34122009]; chloropicrin [PMID 26352163]; chloroquine [PMID 33070465].
XPO1 is affected by coumarin [PMID 35688186]; dicrotophos [PMID 28302478]; enzyme inhibitor [PMID 23301498]; formaldehyde [PMID 36534342]; fulvestrant [PMID 16514628]; hydrogen peroxide [PMID 20044591]; ivermectin [PMID 32959892]; menadione [PMID 20044591]; methylparaben [PMID 31745603]; nickel atom [PMID 23195993]; ozone [PMID 32699268]; paclitaxel [PMID 15000894]; phenobarbital [PMID 19159669]; potassium chromate [PMID 22079256]; quercetin [PMID 21632981]; raloxifene hydrochloride [PMID 16514628]; ribonucleotide; tetrachloro-1,4-benzoquinone [PMID 27393035]; trichostatin A [PMID 28542535]; valproic acid [PMID 23179753, 24383497, 27188386]; volatile organic compound [PMID 32699268].
XPO1 is in a complex with ABL1; BACH1; BECN1; CDKN1A; FOXO1; NFKBIA; SET; TP73; YWHAQ.